SHROOM4 (shroom family member 4)
Signalling relations curated in SPIKE. Organism: Homo sapiens.

Upstream: ATR regulates (effect not stated) SHROOM4 by phosphorylation. Stokes et al (Comb Lab) [Stokes 2007, PMID 18077418]